MNXR157549: GDP-4-dehydro-6-deoxy-alpha-D-mannose 3-dehydratase [multifunctional]

Reaction: GDP-(2S,3S,6R)-3-hydroxy-5-amino-6-methyl-3,6-dihydro-2H-pyran (MNXM1093011) + 2-oxoglutarate (MNXM1368744) + H2O (WATER) = GDP-4-dehydro-alpha-D-rhamnose (MNXM1104155) + L-glutamate (MNXM741173)
Not balanced or not checked.
Compounds:
- GDP-(2S,3S,6R)-3-hydroxy-5-amino-6-methyl-3,6-dihydro-2H-pyran (MNXM1093011; biggM:gdp3h5a6m36dh2p)
- 2-oxoglutarate (MNXM1368744; chebi:16810), C5H4O5, charge -2, SMILES O=C([O-])CCC(=O)C(=O)[O-]
- H2O (WATER; mnx:WATER), H2O, charge 0, SMILES [H]O[H]
- GDP-4-dehydro-alpha-D-rhamnose (MNXM1104155; chebi:57964), C16H21N5O15P2, charge -2, SMILES C[C@H]1O[C@H](OP(=O)([O-])OP(=O)([O-])OC[C@H]2O[C@@H](N3C=NC4=C3N=C(N)NC4=O)[C@H](O)[C@@H]2O)[C@@H](O)[C@@H](O)C1=O
- L-glutamate (MNXM741173; chebi:29985), C5H8NO4, charge -1, SMILES [NH3+][C@@H](CCC(=O)[O-])C(=O)[O-]

The same reaction in each source database:
- BiGG GDPMANDH (GDP-4-dehydro-6-deoxy-alpha-D-mannose 3-dehydratase [multifunctional]): 2-Oxoglutarate + H+ + H2O H2O + GDP-(2S,3S,6R)-3-hydroxy-5-amino-6-methyl-3,6-dihydro-2H-pyran = GDP-4-dehydro-6-deoxy-D-mannose + L-Glutamate
